Automatic matches of the figure's words to Homo sapiens gene names (unchecked): CDC25C, MYT1, CCNB1, WEE1

Caption: Proposed mechanisms of PRRSV-induced G2/M cell cycle arrest in MARC-145 cells. One the one hand, PRRSV infection activates Chk1, leading to cytoplasmic accumulation of Cdc25C and increasing of Cdc25C phosphorylation(Ser216) which is an inhibitory site of Cdc25C, therefore results in inhibition of Cdc25C activity. Inactivated Cdc25C and increased Wee1 and Myt1 expression promote downstream Cdc2 inhibitory phosphorylation(Tyr15) in the nucleus and consequently reduces the activity Cdc2-cyclinB1 complex. On the other hand, PRRSV infection activates p53/p21 signaling pathway which also inhibits the activity of Cdc2-cyclinB1 complex. The activity inhibition of Cdc2-cyclinB1 complex leads to G2/M cell cycle arrest in MARC-145 cells
Paper: Porcine reproductive and respiratory syndrome virus inhibits MARC-145 proliferation via inducing apoptosis and G2/M arrest by activation of Chk/Cdc25C and p53/p21 pathway. Linlin Song, et al. Virol J. 2018;15:169. PMC6219034, F10
Pathway figure: PRRSV-induced G2/M cell cycle arrest in MARC-145 cells
